Caption: Expanded regulatory roles of Cra with its overriding effect on CRP regulation. Cra redirects the flux of the glycolysis pathway towards gluconeogenesis with a reduced amount of flux, and increases the reaction flux of the glyoxylate shunt pathway. For those pathways, the overriding regulatory effect of Cra over CRP ensures the optimal growth of E. coli. In addition, the previously unknown regulation by Cra on the components of the respiratory chain enables converting between energy molecules, balancing increased flux through TCA cycle, and decrease flux through gluconeogenesis.
Paper: Systems assessment of transcriptional regulation on central carbon metabolism by Cra and CRP. Donghyuk Kim, et al. Nucleic Acids Res. 2018 Apr 6;46(6):2901-2917. PMC5888115, F7
Pathway figure: Expanded regulatory roles of Cra with its overriding effect on CRP regulation
